Organism: Homo sapiens
Source: CollecTRI2
Regulator class: transcription cofactor
Content: signed links from curated resources and from text mining of abstracts (ExTRI2); counts in brackets are statements of an increase or a decrease

Activated targets (7):
- BCL2 (BCL2 apoptosis regulator): ExTRI2; PMID 10674375
- CAMP (cathelicidin antimicrobial peptide): ExTRI2, NTNU Curated (2 up, 0 down); PMID 22466564
- CELF2 (CUGBP Elav-like family member 2): ExTRI2 (2 up, 0 down); PMID 36230572
- GADD45A (growth arrest and DNA damage inducible alpha): ExTRI2; PMID 27355563
- OLR1 (oxidized low density lipoprotein receptor 1): TRRUST; PMID 20881612
- PPARG (peroxisome proliferator activated receptor gamma): ExTRI2; PMID 22964757
- SYT12 (synaptotagmin 12): ExTRI2; PMID 8987811

Repressed targets (15):
- CYP24A1 (cytochrome P450 family 24 subfamily A member 1): ExTRI2, NTNU Curated (0 up, 3 down); PMID 19819974, 22466564, 16269453
- CDKN1A (cyclin dependent kinase inhibitor 1A): ExTRI2; PMID 27355563
- PLCG1 (phospholipase C gamma 1): ExTRI2; PMID 16269453
- DKKL1 (dickkopf like acrosomal protein 1): ExTRI2; PMID 24190897
- NOTCH1 (notch receptor 1): ExTRI2; PMID 28693127
- MSX2 (msh homeobox 2): NTNU Curated; PMID 23702391
- SOSTDC1 (sclerostin domain containing 1): ExTRI2; PMID 24190897
- DLX3 (distal-less homeobox 3): NTNU Curated; PMID 22442153
- RORA (RAR related orphan receptor A): ExTRI2 (0 up, 3 down); PMID 14570920
- HOXB4 (homeobox B4): ExTRI2; PMID 15010296
- SOD1 (superoxide dismutase 1): ExTRI2; PMID 33896059
- ESRRB (estrogen related receptor beta): ExTRI2; PMID 14570920
- EIF6 (eukaryotic translation initiation factor 6): ExTRI2; PMID 28693127
- IVL (involucrin): ExTRI2; PMID 16269453
- VDR (vitamin D receptor): ExTRI2 (1 up, 3 down); PMID 16269453, 22466564, 21982945, 19819974

Targets with no sign in the literature, given a negative sign by the database's default rules (1):
- FZD3 (frizzled class receptor 3): ExTRI2; PMID 11407985

Regulator: HR (HR lysine demethylase and nuclear receptor corepressor)
